Ctnna3 (MGI:MGI:2661445)
Organism: Mus musculus
Type: Gene Ontology causal activity model

Annotated activities:
- Ctnna3 has protein binding; input Pkp3 [physical interaction: PMID 17535849]
- Ctnna3 has protein binding; input Pkp2 [physical interaction: PMID 17535849]
- Ctnna3 has protein binding; input Ctnnb1 [physical interaction: PMID 17535849]
- Ctnna3 has protein binding; input Pkp1 [physical interaction: PMID 17535849]
Other statements:
- Ctnna3 (located in adherens junction) [direct assay: PMID 19129494]
- Ctnna3 (located in fascia adherens (part of cardiac muscle cell; part of heart)) [direct assay: PMID 17535849]
- Ctnna3 (located in lamellipodium) [direct assay: PMID 14657280]